Rgn (MGI:MGI:108024)
GO-CAM causal activity model. Organism: Mus musculus.

Other statements:
- Rgn (located in cytoplasm) [PMID 12368201]
- Rgn (located in nucleus) [PMID 12368201]